Protein: CNN1 (calponin 1)
Species: Gallus gallus
Database: PhosphoSitePlus regulatory sites
Protein type: Actin-binding; Contractile; Motility/polarity/chemotaxis; Myosin-binding
UniProt: P26932

Modified sites with a known effect (5):
- T170 phosphorylation: IIGLQMGtNKFASQQ | domain Calponin | function: molecular association, regulation | protein binding: ACTA1 (disrupted) | note: f-actin (rabbit skeletal muscle) shown by co-sedimentation | PMID 10873572
- S175 phosphorylation: MGTNKFAsQQGMTAY | domain Calponin | function: molecular association, regulation | protein binding: ACTA1 (disrupted) | note: f-actin (rabbit skeletal muscle) shown by co-sedimentation | PMID 10873572
- T180 phosphorylation: FASQQGMtAYGTRRH | domain Calponin | function: molecular association, regulation | protein binding: ACTA1 (disrupted) | note: f-actin (rabbit skeletal muscle) shown by co-sedimentation | PMID 10873572
- T184 phosphorylation: QGMTAYGtRRHLYDP | domain Calponin | function: molecular association, regulation | protein binding: ACTA1 (disrupted) | note: f-actin (rabbit skeletal muscle) shown by co-sedimentation | PMID 10873572
- T259 phosphorylation: GASQQGMtVYGLPRQ | domain Calponin | function: molecular association, regulation | protein binding: ACTA1 (disrupted) | note: f-actin (rabbit skeletal muscle) shown by co-sedimentation | PMID 10873572
